Organism: Bos taurus
Type: enzyme
General function: Involved in zinc ion binding

Associated metabolites
Zinc

Protein: PLEKHF1 protein (gene PLEKHF1, UniProt A2VE19, BMDBP02475)